Organism: Mus musculus
Source: TRRUST v2
Content: regulatory links found by sentence-based text mining and checked by hand

Activated targets (7):
- Id2 (inhibitor of DNA binding 2): PMID 22842221, 18456662
- Mpz (myelin protein zero): PMID 17325040
- Cebpb (CCAAT/enhancer binding protein beta): PMID 18396140
- Hoxa2 (homeobox A2): PMID 8625806
- Nab1 (Ngfi-A binding protein 1): PMID 10654606, 18096076
- Cbl (Cbl proto-oncogene): PMID 18198176
- Nab2 (Ngfi-A binding protein 2): PMID 10654606, 18096076

Repressed targets (2):
- Fasl (Fas ligand): PMID 19651900
- Hoxb1 (homeobox B1): PMID 16675951

Targets reported both ways (1):
- Zbtb16 (zinc finger and BTB domain containing 16): PMID 22306690, 23355739

Targets, direction not stated (4):
- Il2rb (interleukin 2 receptor, beta chain): PMID 22306690
- Hoxb2 (homeobox B2): PMID 11336508
- Id4 (inhibitor of DNA binding 4): PMID 18456662
- Ncmap (noncompact myelin associated protein): PMID 18650334

Transcription factor: Egr2 (early growth response 2)
